lead chromate
Homo sapiens, Comparative Toxicogenomics Database, MeSH C031895

Interactions in context:
- XRCC1 protein results in decreased susceptibility to lead chromate (PMID 16714390)
